# Glyceraldehyde-3-phosphate dehydrogenase (gene GAPDH, UniProt P04797, HMDBP13199); also called GAPDH, 38 kDa BFA-dependent ADP-ribosylation substrate, BARS-38, Peptidyl-cysteine S-nitrosylase GAPDH

Organism: Rattus norvegicus
EC: 1.2.1.12, 2.6.99.-
Specific function: Has both glyceraldehyde-3-phosphate dehydrogenase and nitrosylase activities, thereby playing a role in glycolysis and nuclear functions, respectively (PubMed:17934141, PubMed:15951807, PubMed:20972425). Glyceraldehyde-3-phosphate dehydrogenase is a key enzyme in glycolysis that catalyzes the first step of the pathway by converting D-glyceraldehyde 3-phosphate (G3P) into 3-phospho-D-glyceroyl phosphate (PubMed:17934141). Modulates the organization and assembly of the cytoskeleton. Facilitates the CHP1-dependent microtubule and membrane associations through its ability to stimulate the binding of CHP1 to microtubules (PubMed:15312048). Component of the GAIT (gamma interferon-activated inhibitor of translation) complex which mediates interferon-gamma-induced transcript-selective translation inhibition in inflammation processes. Upon interferon-gamma treatment assembles into the GAIT complex which binds to stem loop-containing GAIT elements in the 3'-UTR of diverse inflammatory mRNAs (such as ceruplasmin) and suppresses their translation (By similarity). Also plays a role in innate immunity by promoting TNF-induced NF-kappa-B activation and type I interferon production, via interaction with TRAF2 and TRAF3, respectively (By similarity). Participates in nuclear events including transcription, RNA transport, DNA replication and apoptosis (PubMed:10424669, PubMed:15951807, PubMed:20972425). Nuclear functions are probably due to the nitrosylase activity that mediates cysteine S-nitrosylation of nuclear target proteins such as SIRT1, HDAC2 and PRKDC (PubMed:15951807, PubMed:20972425).
Domains: Gp_dh_C (PF02800), Gp_dh_N (PF00044)

## Reactions
reaction R01061 (experimental data)

## Pathways
Alzheimer disease (map05010); Biosynthesis of amino acids (map01230); Carbon metabolism (map01200); Diabetic cardiomyopathy (map05415); glycolysis; Glycolysis / Gluconeogenesis (map00010); HIF-1 signaling pathway (map04066); Salmonella infection (map05132)

## Gene Ontology
Biological process: glycolysis; peptidyl-cysteine S-trans-nitrosylation; protein stabilization; defense response to fungus; neuron apoptotic process; negative regulation of translation; microtubule cytoskeleton organization; positive regulation of cytokine production; female pregnancy; cellular response to interferon-gamma; apoptotic process; carbohydrate metabolic process; cAMP-mediated signaling; multicellular organismal development; killing by host of symbiont cells; negative regulation of endopeptidase activity; gluconeogenesis; negative regulation of vascular associated smooth muscle cell apoptotic process; antimicrobial humoral immune response mediated by antimicrobial peptide; killing of cells of other organism; response to ammonium ion
Cellular component: postsynaptic density, intracellular component; glutamatergic synapse; ribonucleoprotein complex; GAIT complex; cytosol; microtubule cytoskeleton; lipid particle; nucleus; plasma membrane; cytoplasm
Molecular function: microtubule binding; aspartic-type endopeptidase inhibitor activity; disordered domain specific binding; peptidyl-cysteine S-nitrosylase activity; glyceraldehyde-3-phosphate dehydrogenase (NAD+) (phosphorylating) activity; enzyme binding; identical protein binding; NADP binding; NAD binding

## References
PMID 15489334, PMID 2987855, PMID 2987824, PMID 10424669, PMID 3585333, PMID 6548307, PMID 2413848, PMID 1281150, PMID 8626764, PMID 15312048, PMID 15951807, PMID 19607794, PMID 20972425